Defining and targeting patterns of T cell dysfunction in inborn errors of immunity
Defining and targeting patterns of T cell dysfunction in inborn errors of immunity. Jose S. Campos, et al. Front Immunol. 2022;13:932715. PMC9516113, F3

CRISPR-Cas9 gene editing to model IEIs/PIRDs. The CRISPR-Cas9 system consists of the Cas9 protein in complex with a targeting gRNA, forming a ribonucleoprotein (RNP). Specificity is conferred through various mechanisms including the sgRNA and presence of the PAM sequence. The Cas9 opens and cuts the targeted sequence on both strands to generate double-strand breaks (DSBs). This activates DNA repair pathways (NHEJ and HDR) in cells and results in modifications at a target locus. The NHEJ pathway can be used for scenarios in which genetic variants result in the loss of expression of an encoded protein, while HDR can be employed for introduction of missense mutations. IEIs, inborn errors of immunity; PIRDs, primary immune regulatory disorders; sgRNA, single-guide RNA; PAM, protospacer adjacent motif; NHEJ, non-homologous end joining; HDR, homology-directed repair. Adapted from “CRISPR/Cas9 Gene Editing”, by BioRender.com (2022). Retrieved from https://app.biorender.com/biorender-templates/t-5f873df466346900a43c6db1-crisprcas9-gene-editing.
